Organism: Yersinia pseudotuberculosis serotype O:3 (strain YPIII)

Sub-pathway: L-isoleucine from 2-oxobutanoate
Step 2 of 4: Ketol-acid reductoisomerase (NADP(+)), gene ilvC (YPK_4051), UniProt B1JQ26, EC 1.1.1.86
  (2R)-2,3-dihydroxy-3-methylbutanoate + NADP(+) = (2S)-2-acetolactate + NADPH + H(+) [RHEA:22068]
  (2R,3R)-2,3-dihydroxy-3-methylpentanoate + NADP(+) = (S)-2-ethyl-2-hydroxy-3-oxobutanoate + NADPH + H(+) [RHEA:13493]
  Cofactors: Mg(2+)
  Function: Involved in the biosynthesis of branched-chain amino acids (BCAA). Catalyzes an alkyl-migration followed by a ketol-acid reduction of (S)-2-acetolactate (S2AL) to yield (R)-2,3-dihydroxy-isovalerate. In the isomerase reaction, S2AL is rearranged via a Mg-dependent methyl migration to produce 3-hydroxy-3-methyl-2-ketobutyrate (HMKB). In the reductase reaction, this 2-ketoacid undergoes a metal-dependent reduction by NADPH to yield (R)-2,3-dihydroxy-isovalerate.
  Evidence for the pathway: by sequence model
Step 3 of 4: Dihydroxy-acid dehydratase, gene ilvD (YPK_4057), UniProt B1JQ32, EC 4.2.1.9
  (2R)-2,3-dihydroxy-3-methylbutanoate => 3-methyl-2-oxobutanoate + H2O [RHEA:24809]
  (2R,3R)-2,3-dihydroxy-3-methylpentanoate => (S)-3-methyl-2-oxopentanoate + H2O [RHEA:27694]
  Cofactors: [2Fe-2S] cluster, Mg(2+)
  Function: Functions in the biosynthesis of branched-chain amino acids. Catalyzes the dehydration of (2R,3R)-2,3-dihydroxy-3-methylpentanoate (2,3-dihydroxy-3-methylvalerate) into 2-oxo-3-methylpentanoate (2-oxo-3-methylvalerate) and of (2R)-2,3-dihydroxy-3-methylbutanoate (2,3-dihydroxyisovalerate) into 2-oxo-3-methylbutanoate (2-oxoisovalerate), the penultimate precursor to L-isoleucine and L-valine, respectively.
  Evidence for the pathway: by sequence model

Pathway: L-isoleucine biosynthesis (amino-acid biosynthesis) in Yersinia pseudotuberculosis serotype O:3 (strain YPIII).
